Caption: Central carbon metabolic network is composed of photosynthesis, the glyoxysome, citric acid cycle, glycolysis, carbohydrate synthesis, pentose phosphate pathway, lipid synthesis, oxidative phosphorylation, protein, DNA, RNA, chlorophyll and biomass synthesis. During photosynthesis, inorganic carbon (CO2) is assimilated using light energy to produce a 3-carbon sugar glyceraldehyde 3-phosphate (GAP). In the glyoxysome, fatty acids (including acetate and butyrate) are degraded to Acetyl-CoA, which is then transformed to succinate (SUC) thanks to the glyoxylate cycle. SUC and GAP are then used as primary precursors to produce precursor metabolites and energy via the Tricarboxylic Acid (TCA) cycle for protein, DNA, RNA, carbohydrate and lipid synthesis.
Paper: Dynamic metabolic modeling of heterotrophic and mixotrophic microalgal growth on fermentative wastes. Caroline Baroukh, et al. PLoS Comput Biol. 2017 Jun;13(6):e1005590. PMC5476291, F1
Pathway figure: Dynamic metabolic modeling of heterotrophic and mixotrophic microalgal growth on fermentative wastes
